# Rivastigmine
KEGG drug group DG00984

[Class]
- Neuropsychiatric agent
- DG01595  Cholinesterase inhibitor
- DG01593  Acetylcholinesterase inhibitor
- DG01594  Butyrylcholinesterase inhibitor
- DG01968  Antidementia agent

[Members]
- D03822  Rivastigmine (JAN/USP/INN)  <JP/US>
- D02558  Rivastigmine tartrate  <US>

[Comment]
- ATC code: N06DA03
